ELF4: innate immunity interactions
Curated in InnateDB. Organism: Homo sapiens.

ELF4 interacts with IFNA2 (physical association; IFNA2 dna). chromatin immunoprecipitation assay, macrophage, macrophage, PMID 24185615
ELF4 interacts with IFNB1 (physical association; IFNB1 dna). chromatin immunoprecipitation assay, macrophage, macrophage, PMID 24185615; electrophoretic mobility shift assay, epithelial cell, embryonic kidney cell line, PMID 24185615
ELF4 physically associates with ELF4 (physical association). anti tag coimmunoprecipitation, fibroblast, PMID 24185615
ELF4 physically interacts with Emr1 (physical interaction; Emr1 dna). electrophoretic mobility shift assay, PMID 15533720
MAVS interacts with ELF4 (physical association). anti tag coimmunoprecipitation, epithelial cell, PMID 24185615; coimmunoprecipitation, fibroblast, embryonic fibroblast cell line, PMID 24185615
PML interacts with ELF4 (physical association). anti bait coimmunoprecipitation, epithelial cell, embryonic kidney cell line, PMID 14976184; affinity chromatography technology, PMID 14976184
Phosphorylation of ELF4 by TBK1 (phosphorylation reaction; TBK1 as enzyme, ELF4 as enzyme target). protein kinase assay, PMID 24185615
RELA interacts with ELF4 (physical association). coimmunoprecipitation, fibroblast, fibrosarcoma cell line, PMID 24185615; anti tag coimmunoprecipitation, fibroblast, PMID 24185615
TBK1 interacts with ELF4 (physical association). anti tag coimmunoprecipitation, epithelial cell, PMID 24185615; coimmunoprecipitation, fibroblast, embryonic fibroblast cell line, PMID 24185615
TMEM173 interacts with ELF4 (physical association). anti tag coimmunoprecipitation, epithelial cell, cervical cancer cell line, PMID 24185615; anti bait coimmunoprecipitation, epithelial cell, cervical cancer cell line, PMID 24185615; comigration in sds page, epithelial cell, uterine cervix, PMID 24185615; coimmunoprecipitation, epithelial cell, uterine cervix, PMID 24185615